a long-chain fatty acyl-[ACP] (cpd42315) in ModelSEED biochemistry

Formed in:
- ATP + Carboxylic acid + ACP <=> PPi + AMP + a long-chain fatty acyl-[ACP] (rxn52115)
- NADP + ACP + RCHO <=> NADPH + H+ + a long-chain fatty acyl-[ACP] (rxn53649)
- NAD + ACP + RCHO <=> NADH + H+ + a long-chain fatty acyl-[ACP] (rxn53650)
- ACP + 5'-Acylphosphoadenosine <=> AMP + H+ + a long-chain fatty acyl-[ACP] (rxn55503)